Identification of a conserved metabolic network likely to be associated with alcohol sensitivity in flies and humans
Transcriptional response to alcohol exposure in Drosophila melanogaster. Tatiana V Morozova, et al. Genome Biol. 2006;7(10):R95-R95. PMC1794562, F4

Identification of a conserved metabolic network likely to be associated with alcohol sensitivity in flies and humans. Ethanol is converted via the alcohol dehydrogenase and aldehyde dehydrogenase reactions into acetate, which is subsequently conjugated to co-enzyme A (CoA; not shown). The biosynthetic pathway of co-enzyme A is schematically depicted in the red box. Acetyl-CoA produced in excess can be converted into fatty acids. The diagram highlights auxiliary pathways for the biosynthesis of fatty acids. The blue box illustrates how pyruvate carboxylase and malic enzyme mediate a cyclic metabolic pathway, which via the mitochondrial citrate and pyruvate transporters results in the net transport of acetyl-CoA across the mitochondrial membrane and generation of cytosolic NADPH, both critical substrates for fatty acid metabolism. An alternative metabolic pathway is the direct conversion of pyruvate into acetyl-CoA via the pyruvate dehydrogenase complex. This complex is inhibited through phosphorylation by pyruvate dehydrogenase kinase.

Candidate Homo sapiens genes, from OCR of the figure and alias matching: WDTC1
